MNXR160913: Phospholipase A2 (18:1(9Z)/16:1(9Z)) (phosphatidylcholine)

Reaction: 1-18:1(9Z)-2-lysophosphatidylcholine (MNXM1091652) + (9Z)-hexadecenoate (MNXM1107900) = Phosphatidylcholine(18:1(9Z)/16:1(9Z)) (MNXM1093764) + H2O (WATER)
Not balanced or not checked.
Compounds:
- 1-18:1(9Z)-2-lysophosphatidylcholine (MNXM1091652; biggM:1agpc181)
- (9Z)-hexadecenoate (MNXM1107900; chebi:32372), C16H29O2, charge -1, SMILES CCCCCC/C=C\CCCCCCCC(=O)[O-]
- Phosphatidylcholine(18:1(9Z)/16:1(9Z)) (MNXM1093764; biggM:pc1819Z1619Z)
- H2O (WATER; mnx:WATER), H2O, charge 0, SMILES [H]O[H]

The same reaction in each source database:
- BiGG PLA2PC_OLE_HDE_c (Phospholipase A2 (18:1(9Z)/16:1(9Z)) (phosphatidylcholine)): H+ + Hexadecenoate (n-C16:1) + 1-18:1(9Z)-2-lysophosphatidylcholine = H2O H2O + Phosphatidylcholine(18:1(9Z)/16:1(9Z))
